# SST5 receptor
Class: G protein-coupled receptor
Family: Somatostatin receptors
Genes: human SSTR5; mouse Sstr5; rat Sstr5

Ligands:
Endogenous: CST-17 [CORT] (agonist, full agonist; pKi 8.5-10.2; human; PMID 9650799, 10598788, 15333679)
Endogenous: SRIF-14 [SST|Sst|Sst] (agonist, full agonist; pKi 8.4-9.9; human; PMID 9784130, 8769372, 9650799, 10598788, 9600011, 15333679, 7988476, 11520208, 9724791, 9652348)
Endogenous: SRIF-14 [SST|Sst|Sst] (agonist, full agonist; pKi 7.7-9.1; mouse; PMID 10818261)
Endogenous: SRIF-14 [SST|Sst|Sst] (agonist, full agonist; pKi 8.4; rat; PMID 9600011)
Endogenous: SRIF-28 [SST|Sst|Sst] (agonist, full agonist; pKi 9.2-10.3; human; PMID 8769372, 9650799, 10598788, 9600011, 15333679, 7988476, 9652348)
Endogenous: SRIF-28 [SST|Sst|Sst] (agonist, full agonist; pKi 9.0; rat; PMID 9600011)
Endogenous: SRIF-28 [SST|Sst|Sst] (agonist, full agonist; pKi 9.8-9.9; mouse; PMID 10818261)
Endogenous: cortistatin-14 [Cort|Cort] (agonist, full agonist; pKi 8.7-9.4; mouse; PMID 10818261)
Approved drug: lanreotide (agonist, full agonist; pKi 7.6; rat; PMID 9600011)
Approved drug: lanreotide (agonist, full agonist; pKi 7.4-9.3; human; PMID 8769372, 9650799, 10598788, 9600011, 7988476, 9652348)
Approved drug: octreotide (agonist, full agonist; pKi 7.7-9.9; mouse; PMID 10818261)
Approved drug: octreotide (agonist, full agonist; pKi 7.2-9.5; human; PMID 8769372, 9650799, 10598788, 9600011, 7988476, 9724791, 9652348)
Approved drug: octreotide (agonist, full agonist; pKi 7.8; rat; PMID 9600011)
Approved drug: pasireotide (agonist, full agonist; pIC50 9.8; human; PMID 15477717)
Approved drug: vapreotide (agonist, full agonist; pKi 8.2; rat; PMID 9600011)
Approved drug: vapreotide (agonist, full agonist; pKi 7.3-9.2; human; PMID 8769372, 9650799, 10598788, 9600011, 7988476, 9652348)
BIM 23023 (agonist, full agonist; pKi 8.4-9.4; human; PMID 9600011, 7988476)
BIM 23023 (agonist, full agonist; pKi 7.8; rat; PMID 9600011)
BIM 23030 (agonist, full agonist; pKi 7.1-8.0; mouse; PMID 10818261)
BIM 23030 (agonist, full agonist; pKi 5.6-7.4; human; PMID 10598788)
BIM 23050 (agonist, full agonist; pKi 8.8; human; PMID 7988476)
BIM 23052 (agonist, full agonist, selective; pKi 7.4-9.6; human; PMID 9650799, 10598788, 9600011, 9652348)
BIM 23052 (agonist, full agonist; pKi 8.6; rat; PMID 9600011)
BIM 23056 (agonist, full agonist; pKi 6.7-8.3; human; PMID 9650799, 10598788, 9600011, 7988476, 9652348)
BIM 23056 (agonist, full agonist; pKd 7.5-7.9; mouse; PMID 10818261)
BIM 23056 (agonist, full agonist; pKi 6.3; rat; PMID 9600011)
BIM 23059 (agonist, full agonist; pKi 9.6; human; PMID 7988476)
BIM 23060 (agonist, full agonist; pKi 8.6; human; PMID 7988476)
BIM 23197 (agonist, full agonist; pIC50 8.0; human; PMID 9045884)
BIM 23268 (agonist, full agonist, selective; pKi 8.7; human; PMID 9600011)
BIM 23268 (agonist, full agonist; pKi 8.5; rat; PMID 9600011)
BIM 23313 (agonist, full agonist; pKi 8.0; rat; PMID 9600011)
BIM 23313 (agonist, full agonist; pKi 9.6; human; PMID 9600011)
BOC-ATE (agonist, full agonist; pIC50 8.4; human; PMID 15709181)
CGP 23996 (agonist, full agonist; pKi 6.6-8.7; human; PMID 9650799, 10598788, 9652348)
CGP 23996 (agonist, full agonist; pKi 8.0-8.9; mouse; PMID 10818261)
CST-17 [CORT] (agonist, full agonist; pKi 8.8-9.8; mouse; PMID 10818261)
Des-AA5-[D-Trp8]SRIF (agonist, full agonist; pIC50 8.2-8.4; human; PMID 15658864)
KE 108 (agonist, full agonist; pIC50 9.2; human; PMID 12450568)
L-362,855 (agonist, full agonist; pKi 7.3; rat; PMID 9600011)
L-362,855 (agonist, full agonist; pKi 7.7-8.7; mouse; PMID 10818261)
L-362,855 (agonist, full agonist; pKi 7.2-9.2; human; PMID 9650799, 10598788, 9600011, 9652348)
L-363,301 (agonist, full agonist; pKd 7.0-8.3; rat; PMID 10818261)
L-363,301 (agonist, full agonist; pKi 7.2-9.5; human; PMID 9650799, 10598788)
L-817,818 (agonist, full agonist, selective; pKi 9.4; human; PMID 9784130)
NOC-ATE (agonist, full agonist; pIC50 7.8; human; PMID 15709181)
[111In,90Y]DOTA-LAN (agonist, full agonist; pIC50 7.8; human; PMID 12937948)
[111In,90Y]DOTA-NOC (agonist, full agonist; pIC50 8.0; human; PMID 12937948)
[111In,90Y]DOTA-OC (agonist, full agonist; pIC50 7.2; human; PMID 12937948)
[111In,90Y]DOTA-TOC (agonist, full agonist; pIC50 6.7; human; PMID 12937948)
[111In]DOTA-BOC-ATE (agonist, full agonist; pIC50 8.4; human; PMID 15709181)
[111In]DOTA-NOC (agonist, full agonist; pIC50 8.0; human; PMID 12937948)
[111In]DOTA-NOC-ATE (agonist, full agonist; pIC50 8.4; human; PMID 15709181)
[125I]CGP 23996 (agonist, full agonist; pKd 9.8; mouse; PMID 10818261)
[125I]CGP 23996 (agonist, full agonist; pKd 9.5; human; PMID 10598788, 9652348)
[125I]LTT-SRIF-28 (agonist, full agonist; pKd 10.5; human; PMID 9650799, 10598788)
[125I]LTT-SRIF-28 (agonist, full agonist; pKd 11.0; mouse; PMID 10818261)
[125I]LTT-SRIF-28 (agonist, full agonist; pKd 9.2; human; PMID 9784130)
[125I]Tyr10-CST14 (agonist, full agonist; pKd 10.3; human; PMID 9650799, 10598788)
[125I]Tyr10-CST14 (agonist, full agonist; pKd 10.2; mouse; PMID 10818261)
[125I]Tyr11-SRIF-14 (agonist, full agonist; pKd 10.0; rat; PMID 8078491)
[125I]Tyr11-SRIF-14 (agonist, full agonist; pKd 10.0; human; PMID 8078491)
[125I]Tyr3 SMS 201-995 (agonist, full agonist; pKd 9.6; human; PMID 10598788, 9652348)
[125I]Tyr3 SMS 201-995 (agonist, full agonist; pKd 9.4; mouse; PMID 10818261)
cortistatin-14 [Cort|Cort] (agonist, full agonist; pKi 8.4-9.7; human; PMID 9650799, 10598788, 9652348)
seglitide (agonist, full agonist; pKi 6.7-8.5; mouse; PMID 10818261)
seglitide (agonist, full agonist; pKi 7.1; rat; PMID 9600011)
seglitide (agonist, full agonist; pKi 6.6-10.2; human; PMID 8769372, 9650799, 10598788, 9600011, 7988476, 9724791, 9652348)
veldoreotide (agonist; human; PMID 11145612)
zavolosotine (agonist; pEC50 9.0; human)
AC-178,335 (antagonist; pKi 6.6; rat; PMID 9804621)
BIM 23056 (antagonist; pKi 7.4-8.3; human)
BIM 23454 (antagonist; pIC50 6.9; human; PMID 11897676)
BIM 23627 (antagonist, selective; pIC50 7.1; human; PMID 11897676)
PRL-2915 (antagonist; pKi 6.3; human; PMID 10354394)
PRL-2970 (antagonist; pKi 7.3; human; PMID 10354394)
S5A1 (antagonist, selective; pKi 9.3; human; PMID 28938487)
[D-Tyr8]CYN 154806 (antagonist; pKi 6.4-8.0; human; PMID 12616335)
[D-Tyr8]CYN 154806 (antagonist; pKi 6.6-7.5; mouse; PMID 10818261)
[L-Tyr8]CYN 154806 (antagonist; pKi 7.3-9.1; human; PMID 12616335)
[L-Tyr8]CYN 154806 (antagonist; pKi 6.2-7.2; mouse; PMID 10818261)